rubber biosynthesis

Organisms with evidence: Hevea brasiliensis
Source: PlantCyc 17.0

Reaction steps:
1. (2E,6E)-farnesyl pyrophosphate + 3-methylbut-3-en-1-yl pyrophosphate => 2-cis,6-trans,10-trans-geranylgeranyl pyrophosphate + pyrophosphate (EC 2.5.1; RXN0-5180)
   no enzyme is linked to this step in the database
2. 3-methylbut-3-en-1-yl pyrophosphate + rubber => rubber + pyrophosphate (EC 2.5.1.20; RXN-9137)
   enzyme: rubber transferase [Hevea brasiliensis], gene not recorded; evidence: PMID 16742418, 2808388, 14511375, 12946411. Note: Rubber transferase require an allylic pyrophosphate (APP) and isopentenyl pyrophosphate (IPP) to initiate and elongate the rubber molecule respectively and a divalent cation, such as Mg2+ or Mn2+ as cofactor

Identifier: PWY-5815
Pathway class: Polyterpenoid Biosynthesis
Linked pathways: (2E,6E)-farnesyl pyrophosphate -> trans, trans-farnesyl pyrophosphate biosynthesis
Expected taxonomic range: Viridiplantae
References: PMID 17545224, 16749048, 14622254, 15010614

Summary:
Natural rubber, an important raw material in an enormous number of products is currently produced commercially only from Hevea brasiliensis. Although Over 2000 plant species capable of producing rubber have been identified, H. brasiliensis is one of the few that synthesize high molecular weight rubber required for the production of high quality rubber products. Natural rubber is produced from latex which is the cytoplasmic content of latecifers or latex vessels of H. brasiliensis[PMID 17545224]. The chemical composition of natural rubber is polyisoprene (cis-1,4-polyisoprene), a high molecular weight polymer formed from the sequential condensation of isopentenyl diphosphate (IDP) units in cis configuration. Natural rubber biosynthesis is a side-branch of the isoprenoid pathway. Its biosynthesis is carried out by a membrane bound cis-prenyltransferase called rubber transferase enzyme (EC 2.5.1.20). rubber transferase require an allylic pyrophosphate (APP) and isopentenyl pyrophosphate (IPP) to initiate and elongate the rubber molecule respectively and a divalent cation, such as Mg2+ or Mn2+ as cofactor [PMID 16749048] [PMID 14622254]. Short chain allylic diphosphates initiator molecules are synthesized from IDP by trans-prenyltransferases [PMID 16749048]. Although conventionally the cytoplasmic mevalonate (MVA) pathway was considered as the source of IDP for the biosynthesis of rubber, recent studies suggest that plastidic5-hosphate/2-C-methyl-D-erythritol 4-phosphate (MEP) pathway may provide an alternative means of generating IDP for cis-polyisoprene synthesis [PMID 15010614].
